allantoin degradation to ureidoglycolate II (ammonia producing)

Source: MetaCyc pathway diagram

Identifier: PWY-5698

Processes:
1. H2O + (S)-(+)-allantoin => allantoate + H+
   catalysed by: allantoinase; allantoinase [peroxisome]; AllB (needs or is activated by Zn2+, Co2+) (inhibited by Cu2+, L-dithiothreitol)
2. 2 H+ + allantoate + H2O => ammonium + CO2 + (S)-ureidoglycine
   catalysed by: allantoate amidohydrolase; AllC; allantoate amidohydrolase (needs or is activated by Mn2+, phenylhydrazine) (inhibited by EDTA); allantoate amidohydrolase (needs or is activated by Mn2+) (inhibited by diethylpyrocarbonate, borate, urea)
3. H2O + (S)-ureidoglycine => (S)-ureidoglycolate + ammonium
   catalysed by: At4g17050 [endoplasmic reticulum]; AllE
